MNXR118951: reaction in the MetaNetX namespace

Reaction: aldehydo-L-fucose (MNXM1107989) = alpha-L-fucose (MNXM1364298)
Mass and charge balanced.
Compounds:
- aldehydo-L-fucose (MNXM1107989; chebi:48204), C6H12O5, charge 0, SMILES C[C@H](O)[C@@H](O)[C@@H](O)[C@H](O)C=O
- alpha-L-fucose (MNXM1364298; chebi:42548), C6H12O5, charge 0, SMILES C[C@@H]1O[C@@H](O)[C@@H](O)[C@H](O)[C@@H]1O

The same reaction in each source database:
- MetaCyc RXN-14813: aldehydo-L-fucose <=> L-fucopyranose
- ModelSEED rxn41892: aldehydo-L-fucose = L-Fucose
